Pathway figure: A model for DST-mediated mRNA degradation pathways in plant
Paper: Iron and ROS control of the DownSTream mRNA decay pathway is essential for plant fitness. Karl Ravet, et al. EMBO J. 2012 Jan 4;31(1):175-186. PMC3252566, Figure 8
Text mining of the figure suggests these Homo sapiens genes: DST, HMOX2, CLOCK

Caption: A model for DST-mediated mRNA degradation pathways in plant. In the current knowledge, DST-dependent mRNA degradation relies on the presence of a conserved DST cis-element present in the 3′-UTR of target transcripts, and on two trans-acting factors DST1 and DST2. So far, three independent pathways are known to control the entry of DST-containing mRNAs for degradation. The first pathway (named constitutive DST pathway) involving the DST mRNA decay mechanism has been shown to constitutively degrade the AtSAUR-AC1 transcript, an unstable mRNA. Further genetic insights identified a second DST pathway controlling the proper oscillation of the accumulation of the circadian-regulated transcript CCL. Therefore, this pathway can be considered as a conditional DST pathway since clock is likely a signal controlling CCL half-life modulation. Finally, the present report demonstrates that the major ferritin transcript AtFER1 is processed only under oxidative stress conditions. In this third pathway (named oxDST pathway), Fe activates the entry of AtFER1 mRNA in the degradation pathway through ROS and the process involves an unstable protein. H2O2 also modulates AtFER1 decay, suggesting that not only Fe can promote this ROS-mediated AtFER1 decay. However, H2O2 can be produced in response to Fe through the Fenton reaction, or may trigger AtFER1 destabilization by an alternative pathway. Thus, the H2O2-mediated degradation of AtFER1 through the oxDST pathway is more hypothetical at that time (grey arrows). In addition to AtFER1, this study also revealed ANAC102 and WRKY18 as two other potential direct targets of the oxDST pathway. However, the direct link between their decay modulation and the DST factors remains to be investigated (grey labelling). In the present model, the pathways are distinct beside a common dependence regarding DST1 and DST2 factors. In one hand, AtSAUR-AC1 is constantly destabilized and its decay is not affected by iron. On the other hand, AtFER1 is clock regulated but independently to the DST factors. Thus, several DST pathways can be distinguished. In regard to the differential involvement of DST1 and DST2 depending on the transcript and the pathway considered, it appears that DST factors likely act as components of a selective machinery for mRNA degradation, in which they would be involved separately or collectively.
